Pathway: protein lipoylation via exogenous pathway
Organism: Yersinia pseudotuberculosis serotype IB (strain PB1/+)

Class: Protein modification

Sub-pathway: protein N(6)-(lipoyl)lysine from lipoate
Step 1 of 2: Lipoate-protein ligase A, gene lplA (YPTS_2397), UniProt B2K5K7, EC 6.3.1.20
  L-lysyl-[lipoyl-carrier protein] + (R)-lipoate + ATP = N(6)-[(R)-lipoyl]-L-lysyl-[lipoyl-carrier protein] + AMP + diphosphate + H(+) [RHEA:49288]
  Location: Cytoplasm
  Function: Catalyzes both the ATP-dependent activation of exogenously supplied lipoate to lipoyl-AMP and the transfer of the activated lipoyl onto the lipoyl domains of lipoate-dependent enzymes.
  Evidence for the pathway: by sequence model
Step 2 of 2: Lipoate-protein ligase A, gene lplA (YPTS_2397), UniProt B2K5K7, EC 6.3.1.20
  L-lysyl-[lipoyl-carrier protein] + (R)-lipoate + ATP = N(6)-[(R)-lipoyl]-L-lysyl-[lipoyl-carrier protein] + AMP + diphosphate + H(+) [RHEA:49288]
  Location: Cytoplasm
  Function: Catalyzes both the ATP-dependent activation of exogenously supplied lipoate to lipoyl-AMP and the transfer of the activated lipoyl onto the lipoyl domains of lipoate-dependent enzymes.
  Evidence for the pathway: by sequence model
